chorismate biosynthesis from 3-dehydroquinate

Organisms with evidence: Bacillus subtilis, Escherichia coli K-12 substr. MG1655, Haemophilus influenzae Rd KW20, Methanocaldococcus jannaschii, Petunia x hybrida, Saccharomyces cerevisiae, Salmonella enterica enterica serovar Typhimurium, Sulfolobus solfataricus
Source: MetaCyc

Identifier: PWY-6163
Pathway class: Chorismate Biosynthesis
Part of: chorismate biosynthesis I; chorismate biosynthesis II (archaea)
Linked pathways: 3-dehydroquinate -> 3-dehydroquinate biosynthesis I
Expected taxonomic range: Archaea; Chlorophyta; Rhodophyta; Nephridiophagidae; Basidiomycota; Bacillariophyta; Oomycetes; Ascomycota; Apicomplexa; Viridiplantae; Bacteria
References: PMID 4884590, 3111378, 170268, 7744055, 16963634, 7589547, 22296303, 15182204

Summary:
Background

In this pathway chorismate is synthesized from 3-dehydroquinate. The pathway is found in prokaryotes (both bacteria and archaea) and several eukaryotes, including ascomycete fungi, apicomplexans, plants and algae [PMID 16963634]. However, it's starting point, 3-dehydroquinate, can be synthesized in different routes. In most microorganisms it is synthesized from D-erythrose 4-phosphate (see 3-dehydroquinate biosynthesis I), but the methanogens of the Euryarchaeota phylum utilize an alternative route [PMID 15182204] (see 3-dehydroquinate biosynthesis II (archaea)).

Chorismate is an intermediate in the synthesis of the three aromatic amino acids: L-phenylalanine, L-tyrosine and L-tryptophan. These amino acids serve as substrates in other pathways for secondary metabolites such as alkaloids, flavonoids, lignin, coumarin, indole derivatives and other phenolic compounds [PMID 22296303].

Shikimate is an important intermediate in the chorismate biosynthetic pathway. It was first isolated from Japanese star anise. Shikimate is used for the production of some antiviral drugs used to halt the spread of the flu virus, but as a biosynthetic intermediate, it is usually not found in high concentrations in organisms. Shikimate can be easily harvested from the needles of several species of pine trees, and biosynthetic pathways in Escherichia coli have been enhanced to obtain sufficient amounts of the metabolite for commercial use.

About this Pathway

3-deoxy-d-arabino-heptulosonate 7-phosphate synthase (DAHP synthase) catalyzes the condensation of phosphoenolpyruvate and D-erythrose 4-phosphate to form 3-deoxy-D-arabino-heptulosonate-7-phosphate (DAHP). It is a crucial enzyme that controls flux through the chorismate pathway in plants [PMID 22296303]. Three different isoforms of the enzyme encoded by aroF, aroG and aroH are expressed in Escherichia coli and these enzymes are subject to feedback inhibition by the aromatic amino acids produced [PMID 4884590].

3-dehydroquinate synthase catalyzes the transformation of DAHP to 3-dehydroquinate (DHQ). While this reaction requires NAD as a cofactor, there is no net use of NAD as the reaction regenerates it. 3-dehydroquinate dehydratase hydrolyzes DHQ to 3-dehydroshikimate which is subsequently reduced to shikimate by shikimate dehydrogenase. Shikimate kinase catalyzes the fifth reaction in chorismate biosynthesis. The kinase forms a complex with the bifunctional DAHP synthase-chorismate mutase enzyme. The complex may serve as a regulatory unit [PMID 170268].

5-enolpyruvoylshikimate-3-phosphate synthase catalyzes the penultimate step in chorismate biosynthesis. The synthase is activated by ammonium ions and exhibits allosteric behavior. Glyphosate (N-phosphonomethyl glycine) acts as a competitive inhibitor with respect to PEP and as a partial uncompetitive inhibitor with respect to shikimate 3-P [PMID 3111378, 7744055, 7589547].

Chorismate synthase acts in the shikimate pathway. It catalyses the conversion of 5-enolpyruvylshikimate 3-phosphate into chorismate, the key branch-point intermediate in aromatic biosynthesis.

Steps:
1. 3-dehydroquinate <=> H2O + 3-dehydroshikimate (EC 4.2.1.10; 3-DEHYDROQUINATE-DEHYDRATASE-RXN)
   enzyme: dehydroquinate dehydratase [Gluconobacter oxydans], encoded by GOX0437 (Q5FTS6)
   enzyme: 3-dehydroquinate dehydratase [Methanococcus maripaludis], encoded by aroD (MMP1394)
   enzyme: 3-dehydroquinate dehydratase [Saccharomyces cerevisiae], encoded by ARO1 (YDR127W); located in cytosol
   enzyme: dehydroquinate dehydratase [Acinetobacter sp. ADP1], encoded by quiB (ACIAD1713)
   enzyme: dehydroquinate dehydratase [Arabidopsis thaliana], encoded by AT3G06350 (At3g06350); located in chloroplast, chloroplast stroma
   enzyme: 3-dehydroquinate dehydratase [Amycolatopsis methanolica], encoded by aroQ (P46380)
   enzyme: 3-dehydroquinate dehydratase, gene not recorded (protein AroC)
   enzyme: 3-dehydroquinate dehydratase [Corynebacterium glutamicum], encoded by qsuC (cgR_0494)
   enzyme: 3-dehydroquinate dehydratase [Escherichia coli], encoded by aroD (b1693); inhibited by succinate (competitive), diethylpyrocarbonate, acetate (competitive), sodium tetrahydridoborate, chloride (competitive), 3-dehydroquinate; located in cytosol
   enzyme: 3-dehydroquinate dehydratase [Bacillus subtilis], encoded by aroC
2. H+ + 3-dehydroshikimate + NADPH => shikimate + NADP+ (EC 1.1.1.25; SHIKIMATE-5-DEHYDROGENASE-RXN)
   enzyme: shikimate dehydrogenase [Escherichia coli], encoded by aroE (b3281); inhibited by shikimate (mixed); located in cytosol
   enzyme: shikimate dehydrogenase [Arabidopsis thaliana], encoded by AT3G06350 (At3g06350); located in chloroplast, chloroplast stroma
   enzyme: shikimate dehydrogenase [Methanocaldococcus jannaschii], encoded by aroE (MJ1084); cofactors: Zn2+
   enzyme: shikimate dehydrogenase [Saccharomyces cerevisiae], encoded by ARO1 (YDR127W); located in cytosol
   enzyme: shikimate dehydrogenase [Bacillus subtilis], encoded by aroD
3. shikimate + ATP => H+ + shikimate 3-phosphate + ADP (EC 2.7.1.71; SHIKIMATE-KINASE-RXN)
   enzyme: shikimate kinase, gene not recorded; cofactors: Mg2+; inhibited by shikimate 3-phosphate, ADP, prephenate (allosteric), chorismate (allosteric), EDTA, p-hydroxymercuribenzoate
   enzyme: shikimate kinase [Arabidopsis thaliana], encoded by SK2 (At4g39540), SK1 (At2g21940); cofactors: Mg2+
   enzyme: shikimate kinase [Methanocaldococcus jannaschii], encoded by aroK (MJ1440)
   enzyme: shikimate kinase [Escherichia coli], encoded by aroL (b0388); cofactors: Mg2+; located in cytosol
   enzyme: shikimate kinase [Escherichia coli], encoded by aroK (b3390); located in cytosol
   enzyme: shikimate kinase [Saccharomyces cerevisiae], encoded by ARO1 (YDR127W); located in cytosol
   enzyme: shikimate kinase [Bacillus subtilis], encoded by aroI
4. shikimate 3-phosphate + phosphoenolpyruvate <=> 5-enolpyruvoyl-shikimate 3-phosphate + phosphate (EC 2.5.1.19; 2.5.1.19-RXN)
   enzyme: 5-enolpyruvoylshikimate-3-phosphate synthase, gene not recorded; activated by Na+, K+, Rb+, ammonium, Li+, Cs+; inhibited by glyphosate (competitive)
   enzyme: 3-phosphoshikimate 1-carboxyvinyltransferase [Saccharomyces cerevisiae], encoded by ARO1 (YDR127W); located in cytosol
   enzyme: 3-phosphoshikimate 1-carboxyvinyltransferase [Escherichia coli], encoded by aroA (b0908); activated by phosphoenolpyruvate; inhibited by pyridoxal 5'-phosphate, pyruvate, glyphosate (competitive), 5-enolpyruvoyl-shikimate 3-phosphate, 3-bromopyruvate; located in cytosol
   enzyme: 3-phosphoshikimate 1-carboxyvinyltransferase [Bacillus subtilis], encoded by aroE
5. 5-enolpyruvoyl-shikimate 3-phosphate => phosphate + chorismate (EC 4.2.3.5; CHORISMATE-SYNTHASE-RXN)
   enzyme: chorismate synthase, gene not recorded; cofactors: a reduced flavin
   enzyme: chorismate synthase [Escherichia coli], encoded by aroC (b2329); cofactors: FMNH2; inhibited by (6S)-6-fluoro-5-enolpyruvoylshikimate 3-phosphate (competitive), (6R)-6-fluoro-5-enolpyruvoylshikimate 3-phosphate (competitive); located in cytosol
   enzyme: chorismate synthase [Bacillus subtilis], encoded by aroF

Genes (16): GOX0437, aroD, ARO1, quiB, AT3G06350, aroQ, qsuC, aroC, aroE, SK2, aroK, aroL, SK1, aroI, aroA, aroF
